Caption: Metabolite and protein changes in response to low CO2 treatment in glycolysis, TCA cycle, and sucrose and starch metabolism. The pathways were drawn based on KEGG pathway database. The metabolites and proteins detected were indicated by time course square bars right below the molecules.
Paper: Metabolomics and Proteomics of Brassica napus Guard Cells in Response to Low CO2. Sisi Geng, et al. Front Mol Biosci. 2017;4:51. PMC5525006, F7
Pathway figure: Metabolite and protein changes in response to low CO2 treatment in glycolysis, TCA cycle, and sucrose and starch metabolism
